Strategies to Reduce the On‐Target Platelet Toxicity of Bcl‐xL Inhibitors: PROTACs, SNIPERs and Prodrug‐Based Approaches
Strategies to Reduce the On‐Target Platelet Toxicity of Bcl‐xL Inhibitors: PROTACs, SNIPERs and Prodrug‐Based Approaches. Arvind Negi, et al. Chembiochem. 2022 Jun 20;23(12):e202100689. PMC9311450, F1

Apoptosis‐inducing proteins catalyze the MOMP process to release the cytochrome‐c. The cytochrome‐c forms an apoptosome complex with adaptor Apaf‐1 and caspase‐9 in the cytosol, and ultimately activates the caspase‐9 to initiate caspase‐cascade cellular apoptosis. The antiapoptotic proteins (Bcl‐2, Mcl‐1, and Bcl‐xL) inhibit the cytochrome‐c release, whereas Bax, Bak, Bid and other apoptosis‐inducing proteins, promote the release of cytochrome‐c from mitochondria. The inhibitors of Bcl‐2/Mcl‐1/Bcl‐xL prevent PPIs of Bcl‐2/Mcl‐1/Bcl‐xL with apoptosis‐inducing proteins (BH3 helix of Bid, Bim, Bad, Puma, Bmf, and Noxa), which increase the cellular level of BAX/BAK, their availability for oligomerization, which eventually leads to the release of cytochrome‐c.[, ] The Insulin‐like growth factor receptor and insulin receptor tyrosine kinase initiate the phosphorylation which activates the intracellular accessary signaling cascade via the PI3 K‐AKT pathway, resulting in activating the BAD into its phosphorylated form, which then modifies the mitochondrial functions in senescent cells.

Possible Homo sapiens genes, matched automatically to the figure's text: IGF1, BAD, PDK1, BID, BAX
